EC 2.7.13.2: protein-histidine tele-kinase

Other names: histidine kinase; histidine protein kinase; HK3; protein histidine kinase; protein kinase (histidine)
Class: Transferases (EC 2.-.-.-) > Transferring phosphorus-containing groups (EC 2.7.-.-) > Protein-histidine kinases (EC 2.7.13.-)
Reaction catalysed:
- L-histidyl-[protein] + ATP = N(tele)-phospho-L-histidyl-[protein] + ADP + H(+)
Rhea reactions: L-histidyl-[protein] + ATP = N(tele)-phospho-L-histidyl-[protein] + ADP + H(+) (RHEA:11860)
Comments:
- A number of histones can act as acceptor.
- Formerly EC 2.7.3.12.
